A compound

## Properties
  Formula: C20H34O
  Exact mass: 290.261
  Mol weight: 290.4834

## Reactions
  ent-8alpha-Hydroxylabd-13-en-15-yl diphosphate <=> this compound + Diphosphate (R11851, EC 4.2.3.186)

## Pathways
  Diterpenoid biosynthesis (map00904)
  Biosynthesis of secondary metabolites (map01110)

Name of this compound: ent-13-epi-Manoyl oxide
KEGG compound C21714
Also called: (13R)-ent-8,13-Epoxylabd-14-ene

## Cross-references
  PubChem: 350078291
